# Alanyl-O-citryl-aminoehanol
KEGG compound C23100

Properties
  Formula: C11H18N2O8
  Exact mass: 306.1063
  Mol weight: 306.27

Pathways
  Biosynthesis of various siderophores (map00975)
  Metabolic pathways (map01100)
  Biosynthesis of secondary metabolites (map01110)

Modules
  Vibrioferrin biosynthesis, serine + citrate => vibrioferrin (M01059)

Cross-references
  PubChem: 520621142
